Methylglyoxal degradation in Salmonella newport (strain SL254)

Class: Secondary metabolite metabolism

Sub-pathway: (R)-lactate from methylglyoxal
Step 2 of 2: Hydroxyacylglutathione hydrolase, gene gloB (SNSL254_A0286), UniProt B4SV37, EC 3.1.2.6
  an S-(2-hydroxyacyl)glutathione + H2O = a 2-hydroxy carboxylate + glutathione + H(+) [RHEA:21864]
  Cofactors: Zn(2+)
  Evidence for the pathway: by sequence model
